A drug

## Properties
- Formula: C11H16N4O4
- Exact mass: 268.1172
- Mol weight: 268.27

## Efficacy
- Antidote, Chelating agent

## Targets
- TOP2

The drug described above: Dexrazoxane (JAN/USAN/INN)
KEGG drug D03730

## Classification
- Anatomical Therapeutic Chemical (ATC) classification > V VARIOUS > V03 ALL OTHER THERAPEUTIC PRODUCTS > V03A ALL OTHER THERAPEUTIC PRODUCTS > V03AF Detoxifying agents for antineoplastic treatment > V03AF02 Dexrazoxane
- USP drug classification > Antineoplastics > Antineoplastic Adjuncts/Mitigators > Dexrazoxane
- Therapeutic category of drugs in Japan > 3  Agents affecting metabolism > 39  Other agents affecting metabolism > 392  Antidotes > 3929  Others
- Target-based classification of drugs > Enzymes > Isomerases (EC5) > DNA topoisomerase > TOP2
- New drug approvals in Japan [br08318.html] > Drugs with new active ingredients

## Comment
- Detoxifying agent for antineoplastic treatment
- Therapeutic category: 3929
- ATC code: V03AF02
- Chemical structure group: DG01162
- Product (DG01162): D03730<JP/US> D07807<US>

## Cross-references
- CAS: 24584-09-6
- PubChem: 17397819
- LigandBox: D03730
- NIKKAJI: J22.227E
